Deacylation: reactions of human microbiome metabolites

Source: MiMeDB, the Microbial Metabolites Database

Reactions (main precursor => main product)
CL(10:0/14:0/23:1(9Z)/23:1(9Z)) => 2-MLCL(23:1(9Z)/23:1(9Z)/10:0/0:0); enzyme: Cardiolipin-specific deacylase 1, mitochondrial; found in 2 microbes, among them Saccharomyces cerevisiae, Schizosaccharomyces pombe; source RHEA
CL(10:0/14:0/23:1(9Z)/25:0) => 2-MLCL(10:0/0:0/23:1(9Z)/25:0); enzyme: Cardiolipin-specific deacylase 1, mitochondrial; found in 2 microbes, among them Saccharomyces cerevisiae, Schizosaccharomyces pombe; source RHEA
CL(10:0/14:0/23:1(9Z)/25:1(11Z)) => 2-MLCL(10:0/0:0/23:1(9Z)/25:1(11Z)); enzyme: Cardiolipin-specific deacylase 1, mitochondrial; found in 2 microbes, among them Saccharomyces cerevisiae, Schizosaccharomyces pombe; source RHEA
CL(10:0/14:0/23:1(9Z)/25:1(9Z)) => 2-MLCL(10:0/0:0/23:1(9Z)/25:1(9Z)); enzyme: Cardiolipin-specific deacylase 1, mitochondrial; found in 2 microbes, among them Saccharomyces cerevisiae, Schizosaccharomyces pombe; source RHEA
CL(10:0/14:0/24:0/24:0) => 2-MLCL(24:0/24:0/10:0/0:0); enzyme: Cardiolipin-specific deacylase 1, mitochondrial; found in 2 microbes, among them Saccharomyces cerevisiae, Schizosaccharomyces pombe; source RHEA
CL(10:0/14:0/24:1(11Z)/24:0) => 2-MLCL(10:0/0:0/24:1(11Z)/24:0); enzyme: Cardiolipin-specific deacylase 1, mitochondrial; found in 2 microbes, among them Saccharomyces cerevisiae, Schizosaccharomyces pombe; source RHEA
CL(10:0/14:0/24:1(11Z)/24:1(11Z)) => 2-MLCL(24:1(11Z)/24:1(11Z)/10:0/0:0); enzyme: Cardiolipin-specific deacylase 1, mitochondrial; found in 2 microbes, among them Saccharomyces cerevisiae, Schizosaccharomyces pombe; source RHEA
CL(10:0/14:0/24:1(11Z)/24:1(9Z)) => 2-MLCL(24:1(11Z)/24:1(9Z)/10:0/0:0); enzyme: Cardiolipin-specific deacylase 1, mitochondrial; found in 2 microbes, among them Saccharomyces cerevisiae, Schizosaccharomyces pombe; source RHEA
CL(10:0/14:0/24:1(9Z)/24:0) => 2-MLCL(10:0/0:0/24:1(9Z)/24:0); enzyme: Cardiolipin-specific deacylase 1, mitochondrial; found in 2 microbes, among them Saccharomyces cerevisiae, Schizosaccharomyces pombe; source RHEA
CL(10:0/14:0/24:1(9Z)/24:1(11Z)) => 2-MLCL(24:1(9Z)/24:1(11Z)/10:0/0:0); enzyme: Cardiolipin-specific deacylase 1, mitochondrial; found in 2 microbes, among them Saccharomyces cerevisiae, Schizosaccharomyces pombe; source RHEA
CL(10:0/14:0/24:1(9Z)/24:1(9Z)) => 2-MLCL(24:1(9Z)/24:1(9Z)/10:0/0:0); enzyme: Cardiolipin-specific deacylase 1, mitochondrial; found in 2 microbes, among them Saccharomyces cerevisiae, Schizosaccharomyces pombe; source RHEA
CL(10:0/14:1(11Z)/14:1(11Z)/22:0) => 2-MLCL(10:0/0:0/14:1(11Z)/22:0); enzyme: Cardiolipin-specific deacylase 1, mitochondrial; found in 2 microbes, among them Saccharomyces cerevisiae, Schizosaccharomyces pombe; source RHEA
CL(10:0/14:1(11Z)/14:1(11Z)/22:1(11Z)) => 2-MLCL(10:0/0:0/14:1(11Z)/22:1(11Z)); enzyme: Cardiolipin-specific deacylase 1, mitochondrial; found in 2 microbes, among them Saccharomyces cerevisiae, Schizosaccharomyces pombe; source RHEA
CL(10:0/14:1(11Z)/14:1(11Z)/22:1(9Z)) => 2-MLCL(10:0/0:0/14:1(11Z)/22:1(9Z)); enzyme: Cardiolipin-specific deacylase 1, mitochondrial; found in 2 microbes, among them Saccharomyces cerevisiae, Schizosaccharomyces pombe; source RHEA
CL(10:0/14:1(11Z)/14:1(11Z)/24:0) => 2-MLCL(10:0/0:0/14:1(11Z)/24:0); enzyme: Cardiolipin-specific deacylase 1, mitochondrial; found in 2 microbes, among them Saccharomyces cerevisiae, Schizosaccharomyces pombe; source RHEA
CL(10:0/14:1(11Z)/14:1(11Z)/24:1(11Z)) => 2-MLCL(10:0/0:0/14:1(11Z)/24:1(11Z)); enzyme: Cardiolipin-specific deacylase 1, mitochondrial; found in 2 microbes, among them Saccharomyces cerevisiae, Schizosaccharomyces pombe; source RHEA
CL(10:0/14:1(11Z)/14:1(11Z)/24:1(9Z)) => 2-MLCL(10:0/0:0/14:1(11Z)/24:1(9Z)); enzyme: Cardiolipin-specific deacylase 1, mitochondrial; found in 2 microbes, among them Saccharomyces cerevisiae, Schizosaccharomyces pombe; source RHEA
CL(10:0/14:1(11Z)/14:1(11Z)/26:0) => 2-MLCL(10:0/0:0/14:1(11Z)/26:0); enzyme: Cardiolipin-specific deacylase 1, mitochondrial; found in 2 microbes, among them Saccharomyces cerevisiae, Schizosaccharomyces pombe; source RHEA
CL(10:0/14:1(11Z)/14:1(11Z)/26:1(11Z)) => 2-MLCL(10:0/0:0/14:1(11Z)/26:1(11Z)); enzyme: Cardiolipin-specific deacylase 1, mitochondrial; found in 2 microbes, among them Saccharomyces cerevisiae, Schizosaccharomyces pombe; source RHEA
CL(10:0/14:1(11Z)/14:1(11Z)/28:0) => 2-MLCL(10:0/0:0/14:1(11Z)/28:0); enzyme: Cardiolipin-specific deacylase 1, mitochondrial; found in 2 microbes, among them Saccharomyces cerevisiae, Schizosaccharomyces pombe; source RHEA
CL(10:0/14:1(11Z)/14:1(11Z)/28:1(11Z)) => 2-MLCL(10:0/0:0/14:1(11Z)/28:1(11Z)); enzyme: Cardiolipin-specific deacylase 1, mitochondrial; found in 2 microbes, among them Saccharomyces cerevisiae, Schizosaccharomyces pombe; source RHEA
CL(10:0/14:1(11Z)/14:1(11Z)/30:0) => 2-MLCL(10:0/0:0/14:1(11Z)/30:0); enzyme: Cardiolipin-specific deacylase 1, mitochondrial; found in 2 microbes, among them Saccharomyces cerevisiae, Schizosaccharomyces pombe; source RHEA
CL(10:0/14:1(11Z)/14:1(9Z)/22:0) => 2-MLCL(10:0/0:0/14:1(9Z)/22:0); enzyme: Cardiolipin-specific deacylase 1, mitochondrial; found in 2 microbes, among them Saccharomyces cerevisiae, Schizosaccharomyces pombe; source RHEA
CL(10:0/14:1(11Z)/14:1(9Z)/22:1(11Z)) => 2-MLCL(10:0/0:0/14:1(9Z)/22:1(11Z)); enzyme: Cardiolipin-specific deacylase 1, mitochondrial; found in 2 microbes, among them Saccharomyces cerevisiae, Schizosaccharomyces pombe; source RHEA
CL(10:0/14:1(11Z)/14:1(9Z)/22:1(9Z)) => 2-MLCL(10:0/0:0/14:1(9Z)/22:1(9Z)); enzyme: Cardiolipin-specific deacylase 1, mitochondrial; found in 2 microbes, among them Saccharomyces cerevisiae, Schizosaccharomyces pombe; source RHEA
CL(10:0/14:1(11Z)/14:1(9Z)/24:0) => 2-MLCL(10:0/0:0/14:1(9Z)/24:0); enzyme: Cardiolipin-specific deacylase 1, mitochondrial; found in 2 microbes, among them Saccharomyces cerevisiae, Schizosaccharomyces pombe; source RHEA
CL(10:0/14:1(11Z)/14:1(9Z)/24:1(11Z)) => 2-MLCL(10:0/0:0/14:1(9Z)/24:1(11Z)); enzyme: Cardiolipin-specific deacylase 1, mitochondrial; found in 2 microbes, among them Saccharomyces cerevisiae, Schizosaccharomyces pombe; source RHEA
CL(10:0/14:1(11Z)/14:1(9Z)/24:1(9Z)) => 2-MLCL(10:0/0:0/14:1(9Z)/24:1(9Z)); enzyme: Cardiolipin-specific deacylase 1, mitochondrial; found in 2 microbes, among them Saccharomyces cerevisiae, Schizosaccharomyces pombe; source RHEA
CL(10:0/14:1(11Z)/14:1(9Z)/26:0) => 2-MLCL(10:0/0:0/14:1(9Z)/26:0); enzyme: Cardiolipin-specific deacylase 1, mitochondrial; found in 2 microbes, among them Saccharomyces cerevisiae, Schizosaccharomyces pombe; source RHEA
CL(10:0/14:1(11Z)/14:1(9Z)/26:1(11Z)) => 2-MLCL(10:0/0:0/14:1(9Z)/26:1(11Z)); enzyme: Cardiolipin-specific deacylase 1, mitochondrial; found in 2 microbes, among them Saccharomyces cerevisiae, Schizosaccharomyces pombe; source RHEA
CL(10:0/14:1(11Z)/14:1(9Z)/28:0) => 2-MLCL(10:0/0:0/14:1(9Z)/28:0); enzyme: Cardiolipin-specific deacylase 1, mitochondrial; found in 2 microbes, among them Saccharomyces cerevisiae, Schizosaccharomyces pombe; source RHEA
CL(10:0/14:1(11Z)/14:1(9Z)/28:1(11Z)) => 2-MLCL(10:0/0:0/14:1(9Z)/28:1(11Z)); enzyme: Cardiolipin-specific deacylase 1, mitochondrial; found in 2 microbes, among them Saccharomyces cerevisiae, Schizosaccharomyces pombe; source RHEA
CL(10:0/14:1(11Z)/14:1(9Z)/30:0) => 2-MLCL(10:0/0:0/14:1(9Z)/30:0); enzyme: Cardiolipin-specific deacylase 1, mitochondrial; found in 2 microbes, among them Saccharomyces cerevisiae, Schizosaccharomyces pombe; source RHEA
CL(10:0/14:1(11Z)/15:0/23:1(11Z)) => 2-MLCL(15:0/23:1(11Z)/10:0/0:0); enzyme: Cardiolipin-specific deacylase 1, mitochondrial; found in 2 microbes, among them Saccharomyces cerevisiae, Schizosaccharomyces pombe; source RHEA
CL(10:0/14:1(11Z)/15:0/23:1(9Z)) => 2-MLCL(15:0/23:1(9Z)/10:0/0:0); enzyme: Cardiolipin-specific deacylase 1, mitochondrial; found in 2 microbes, among them Saccharomyces cerevisiae, Schizosaccharomyces pombe; source RHEA
CL(10:0/14:1(11Z)/15:0/25:0) => 2-MLCL(10:0/0:0/15:0/25:0); enzyme: Cardiolipin-specific deacylase 1, mitochondrial; found in 2 microbes, among them Saccharomyces cerevisiae, Schizosaccharomyces pombe; source RHEA
CL(10:0/14:1(11Z)/15:0/25:1(11Z)) => 2-MLCL(10:0/0:0/15:0/25:1(11Z)); enzyme: Cardiolipin-specific deacylase 1, mitochondrial; found in 2 microbes, among them Saccharomyces cerevisiae, Schizosaccharomyces pombe; source RHEA
CL(10:0/14:1(11Z)/15:0/25:1(9Z)) => 2-MLCL(10:0/0:0/15:0/25:1(9Z)); enzyme: Cardiolipin-specific deacylase 1, mitochondrial; found in 2 microbes, among them Saccharomyces cerevisiae, Schizosaccharomyces pombe; source RHEA
CL(10:0/14:1(11Z)/15:0/27:0) => 2-MLCL(10:0/0:0/15:0/27:0); enzyme: Cardiolipin-specific deacylase 1, mitochondrial; found in 2 microbes, among them Saccharomyces cerevisiae, Schizosaccharomyces pombe; source RHEA
CL(10:0/14:1(11Z)/15:0/27:1(11Z)) => 2-MLCL(10:0/0:0/15:0/27:1(11Z)); enzyme: Cardiolipin-specific deacylase 1, mitochondrial; found in 2 microbes, among them Saccharomyces cerevisiae, Schizosaccharomyces pombe; source RHEA
CL(10:0/14:1(11Z)/15:0/27:1(9Z)) => 2-MLCL(10:0/0:0/15:0/27:1(9Z)); enzyme: Cardiolipin-specific deacylase 1, mitochondrial; found in 2 microbes, among them Saccharomyces cerevisiae, Schizosaccharomyces pombe; source RHEA
CL(10:0/14:1(11Z)/15:0/29:0) => 2-MLCL(10:0/0:0/15:0/29:0); enzyme: Cardiolipin-specific deacylase 1, mitochondrial; found in 2 microbes, among them Saccharomyces cerevisiae, Schizosaccharomyces pombe; source RHEA
CL(10:0/14:1(11Z)/15:1(11Z)/23:1(11Z)) => 2-MLCL(15:1(11Z)/23:1(11Z)/10:0/0:0); enzyme: Cardiolipin-specific deacylase 1, mitochondrial; found in 2 microbes, among them Saccharomyces cerevisiae, Schizosaccharomyces pombe; source RHEA
CL(10:0/14:1(11Z)/15:1(11Z)/23:1(9Z)) => 2-MLCL(15:1(11Z)/23:1(9Z)/10:0/0:0); enzyme: Cardiolipin-specific deacylase 1, mitochondrial; found in 2 microbes, among them Saccharomyces cerevisiae, Schizosaccharomyces pombe; source RHEA
CL(10:0/14:1(11Z)/15:1(11Z)/25:0) => 2-MLCL(10:0/0:0/15:1(11Z)/25:0); enzyme: Cardiolipin-specific deacylase 1, mitochondrial; found in 2 microbes, among them Saccharomyces cerevisiae, Schizosaccharomyces pombe; source RHEA
CL(10:0/14:1(11Z)/15:1(11Z)/25:1(11Z)) => 2-MLCL(10:0/0:0/15:1(11Z)/25:1(11Z)); enzyme: Cardiolipin-specific deacylase 1, mitochondrial; found in 2 microbes, among them Saccharomyces cerevisiae, Schizosaccharomyces pombe; source RHEA
CL(10:0/14:1(11Z)/15:1(11Z)/25:1(9Z)) => 2-MLCL(10:0/0:0/15:1(11Z)/25:1(9Z)); enzyme: Cardiolipin-specific deacylase 1, mitochondrial; found in 2 microbes, among them Saccharomyces cerevisiae, Schizosaccharomyces pombe; source RHEA
CL(10:0/14:1(11Z)/15:1(11Z)/27:0) => 2-MLCL(10:0/0:0/15:1(11Z)/27:0); enzyme: Cardiolipin-specific deacylase 1, mitochondrial; found in 2 microbes, among them Saccharomyces cerevisiae, Schizosaccharomyces pombe; source RHEA
CL(10:0/14:1(11Z)/15:1(11Z)/27:1(11Z)) => 2-MLCL(10:0/0:0/15:1(11Z)/27:1(11Z)); enzyme: Cardiolipin-specific deacylase 1, mitochondrial; found in 2 microbes, among them Saccharomyces cerevisiae, Schizosaccharomyces pombe; source RHEA
CL(10:0/14:1(11Z)/15:1(11Z)/27:1(9Z)) => 2-MLCL(10:0/0:0/15:1(11Z)/27:1(9Z)); enzyme: Cardiolipin-specific deacylase 1, mitochondrial; found in 2 microbes, among them Saccharomyces cerevisiae, Schizosaccharomyces pombe; source RHEA
CL(10:0/14:1(11Z)/15:1(11Z)/29:0) => 2-MLCL(10:0/0:0/15:1(11Z)/29:0); enzyme: Cardiolipin-specific deacylase 1, mitochondrial; found in 2 microbes, among them Saccharomyces cerevisiae, Schizosaccharomyces pombe; source RHEA
CL(10:0/14:1(11Z)/15:1(9Z)/23:1(11Z)) => 2-MLCL(15:1(9Z)/23:1(11Z)/10:0/0:0); enzyme: Cardiolipin-specific deacylase 1, mitochondrial; found in 2 microbes, among them Saccharomyces cerevisiae, Schizosaccharomyces pombe; source RHEA
CL(10:0/14:1(11Z)/15:1(9Z)/23:1(9Z)) => 2-MLCL(15:1(9Z)/23:1(9Z)/10:0/0:0); enzyme: Cardiolipin-specific deacylase 1, mitochondrial; found in 2 microbes, among them Saccharomyces cerevisiae, Schizosaccharomyces pombe; source RHEA
CL(10:0/14:1(11Z)/15:1(9Z)/25:0) => 2-MLCL(10:0/0:0/15:1(9Z)/25:0); enzyme: Cardiolipin-specific deacylase 1, mitochondrial; found in 2 microbes, among them Saccharomyces cerevisiae, Schizosaccharomyces pombe; source RHEA
CL(10:0/14:1(11Z)/15:1(9Z)/25:1(11Z)) => 2-MLCL(10:0/0:0/15:1(9Z)/25:1(11Z)); enzyme: Cardiolipin-specific deacylase 1, mitochondrial; found in 2 microbes, among them Saccharomyces cerevisiae, Schizosaccharomyces pombe; source RHEA
CL(10:0/14:1(11Z)/15:1(9Z)/25:1(9Z)) => 2-MLCL(10:0/0:0/15:1(9Z)/25:1(9Z)); enzyme: Cardiolipin-specific deacylase 1, mitochondrial; found in 2 microbes, among them Saccharomyces cerevisiae, Schizosaccharomyces pombe; source RHEA
CL(10:0/14:1(11Z)/15:1(9Z)/27:0) => 2-MLCL(10:0/0:0/15:1(9Z)/27:0); enzyme: Cardiolipin-specific deacylase 1, mitochondrial; found in 2 microbes, among them Saccharomyces cerevisiae, Schizosaccharomyces pombe; source RHEA
CL(10:0/14:1(11Z)/15:1(9Z)/27:1(11Z)) => 2-MLCL(10:0/0:0/15:1(9Z)/27:1(11Z)); enzyme: Cardiolipin-specific deacylase 1, mitochondrial; found in 2 microbes, among them Saccharomyces cerevisiae, Schizosaccharomyces pombe; source RHEA
CL(10:0/14:1(11Z)/15:1(9Z)/27:1(9Z)) => 2-MLCL(10:0/0:0/15:1(9Z)/27:1(9Z)); enzyme: Cardiolipin-specific deacylase 1, mitochondrial; found in 2 microbes, among them Saccharomyces cerevisiae, Schizosaccharomyces pombe; source RHEA
CL(10:0/14:1(11Z)/15:1(9Z)/29:0) => 2-MLCL(10:0/0:0/15:1(9Z)/29:0); enzyme: Cardiolipin-specific deacylase 1, mitochondrial; found in 2 microbes, among them Saccharomyces cerevisiae, Schizosaccharomyces pombe; source RHEA
CL(10:0/14:1(11Z)/16:0/20:0) => 2-MLCL(10:0/0:0/16:0/20:0); enzyme: Cardiolipin-specific deacylase 1, mitochondrial; found in 2 microbes, among them Saccharomyces cerevisiae, Schizosaccharomyces pombe; source RHEA
CL(10:0/14:1(11Z)/16:0/20:1(11Z)) => 2-MLCL(10:0/0:0/16:0/20:1(11Z)); enzyme: Cardiolipin-specific deacylase 1, mitochondrial; found in 2 microbes, among them Saccharomyces cerevisiae, Schizosaccharomyces pombe; source RHEA
CL(10:0/14:1(11Z)/16:0/20:1(13Z)) => 2-MLCL(10:0/0:0/16:0/20:1(13Z)); enzyme: Cardiolipin-specific deacylase 1, mitochondrial; found in 2 microbes, among them Saccharomyces cerevisiae, Schizosaccharomyces pombe; source RHEA
CL(10:0/14:1(11Z)/16:0/22:0) => 2-MLCL(10:0/0:0/16:0/22:0); enzyme: Cardiolipin-specific deacylase 1, mitochondrial; found in 2 microbes, among them Saccharomyces cerevisiae, Schizosaccharomyces pombe; source RHEA
CL(10:0/14:1(11Z)/16:0/22:1(11Z)) => 2-MLCL(10:0/0:0/16:0/22:1(11Z)); enzyme: Cardiolipin-specific deacylase 1, mitochondrial; found in 2 microbes, among them Saccharomyces cerevisiae, Schizosaccharomyces pombe; source RHEA
CL(10:0/14:1(11Z)/16:0/22:1(9Z)) => 2-MLCL(10:0/0:0/16:0/22:1(9Z)); enzyme: Cardiolipin-specific deacylase 1, mitochondrial; found in 2 microbes, among them Saccharomyces cerevisiae, Schizosaccharomyces pombe; source RHEA
CL(10:0/14:1(11Z)/16:0/24:0) => 2-MLCL(10:0/0:0/16:0/24:0); enzyme: Cardiolipin-specific deacylase 1, mitochondrial; found in 2 microbes, among them Saccharomyces cerevisiae, Schizosaccharomyces pombe; source RHEA
CL(10:0/14:1(11Z)/16:0/24:1(11Z)) => 2-MLCL(10:0/0:0/16:0/24:1(11Z)); enzyme: Cardiolipin-specific deacylase 1, mitochondrial; found in 2 microbes, among them Saccharomyces cerevisiae, Schizosaccharomyces pombe; source RHEA
CL(10:0/14:1(11Z)/16:0/24:1(9Z)) => 2-MLCL(10:0/0:0/16:0/24:1(9Z)); enzyme: Cardiolipin-specific deacylase 1, mitochondrial; found in 2 microbes, among them Saccharomyces cerevisiae, Schizosaccharomyces pombe; source RHEA
CL(10:0/14:1(11Z)/16:0/26:0) => 2-MLCL(10:0/0:0/16:0/26:0); enzyme: Cardiolipin-specific deacylase 1, mitochondrial; found in 2 microbes, among them Saccharomyces cerevisiae, Schizosaccharomyces pombe; source RHEA
CL(10:0/14:1(11Z)/16:0/26:1(11Z)) => 2-MLCL(10:0/0:0/16:0/26:1(11Z)); enzyme: Cardiolipin-specific deacylase 1, mitochondrial; found in 2 microbes, among them Saccharomyces cerevisiae, Schizosaccharomyces pombe; source RHEA
CL(10:0/14:1(11Z)/16:0/28:0) => 2-MLCL(10:0/0:0/16:0/28:0); enzyme: Cardiolipin-specific deacylase 1, mitochondrial; found in 2 microbes, among them Saccharomyces cerevisiae, Schizosaccharomyces pombe; source RHEA
CL(10:0/14:1(11Z)/16:0/28:1(11Z)) => 2-MLCL(10:0/0:0/16:0/28:1(11Z)); enzyme: Cardiolipin-specific deacylase 1, mitochondrial; found in 2 microbes, among them Saccharomyces cerevisiae, Schizosaccharomyces pombe; source RHEA
CL(10:0/14:1(11Z)/16:0/30:0) => 2-MLCL(10:0/0:0/16:0/30:0); enzyme: Cardiolipin-specific deacylase 1, mitochondrial; found in 2 microbes, among them Saccharomyces cerevisiae, Schizosaccharomyces pombe; source RHEA
CL(10:0/14:1(11Z)/16:1(11Z)/20:0) => 2-MLCL(10:0/0:0/16:1(11Z)/20:0); enzyme: Cardiolipin-specific deacylase 1, mitochondrial; found in 2 microbes, among them Saccharomyces cerevisiae, Schizosaccharomyces pombe; source RHEA
CL(10:0/14:1(11Z)/16:1(11Z)/20:1(11Z)) => 2-MLCL(10:0/0:0/16:1(11Z)/20:1(11Z)); enzyme: Cardiolipin-specific deacylase 1, mitochondrial; found in 2 microbes, among them Saccharomyces cerevisiae, Schizosaccharomyces pombe; source RHEA
CL(10:0/14:1(11Z)/16:1(11Z)/20:1(13Z)) => 2-MLCL(10:0/0:0/16:1(11Z)/20:1(13Z)); enzyme: Cardiolipin-specific deacylase 1, mitochondrial; found in 2 microbes, among them Saccharomyces cerevisiae, Schizosaccharomyces pombe; source RHEA
CL(10:0/14:1(11Z)/16:1(11Z)/22:0) => 2-MLCL(10:0/0:0/16:1(11Z)/22:0); enzyme: Cardiolipin-specific deacylase 1, mitochondrial; found in 2 microbes, among them Saccharomyces cerevisiae, Schizosaccharomyces pombe; source RHEA
CL(10:0/14:1(11Z)/16:1(11Z)/22:1(11Z)) => 2-MLCL(10:0/0:0/16:1(11Z)/22:1(11Z)); enzyme: Cardiolipin-specific deacylase 1, mitochondrial; found in 2 microbes, among them Saccharomyces cerevisiae, Schizosaccharomyces pombe; source RHEA
CL(10:0/14:1(11Z)/16:1(11Z)/22:1(9Z)) => 2-MLCL(10:0/0:0/16:1(11Z)/22:1(9Z)); enzyme: Cardiolipin-specific deacylase 1, mitochondrial; found in 2 microbes, among them Saccharomyces cerevisiae, Schizosaccharomyces pombe; source RHEA